# Protein tyrosine phosphatases non-receptor type (PTPN)
Class: enzyme

Members:
1. protein tyrosine phosphatase non-receptor type 1: PTPN1 (protein tyrosine phosphatase non-receptor type 1)
2. protein tyrosine phosphatase non-receptor type 2: PTPN2 (protein tyrosine phosphatase non-receptor type 2)
3. protein tyrosine phosphatase non-receptor type 11: PTPN11 (protein tyrosine phosphatase non-receptor type 11)
4. protein tyrosine phosphatase non-receptor type 22: PTPN22 (protein tyrosine phosphatase non-receptor type 22)